Tiagabine hydrochloride (USP)
KEGG drug D02097
Also called: Gabitril (TN)

## Properties
Formula: C20H25NO2S2. HCl
Exact mass: 411.1093
Mol weight: 412.01

## Efficacy
Anticonvulsant, Antiepileptic

## Targets
SLC6A1 (GAT1)

## Pathways of the targets
GABAergic synapse (hsa04727)

## Class
Neuropsychiatric agent
DG03199  Antiepileptic agent
DG02037  GABA mimetic antiepileptic

## Classification
Anatomical Therapeutic Chemical (ATC) classification > N NERVOUS SYSTEM > N03 ANTIEPILEPTICS > N03A ANTIEPILEPTICS > N03AG Fatty acid derivatives > N03AG06 Tiagabine
USP drug classification > Anticonvulsants > Gamma-aminobutyric Acid (GABA) Augmenting Agents > GABA Agents, Other > Tiagabine
Drug groups > Neuropsychiatric agent > DG03199  Antiepileptic agent > DG02037  GABA mimetic antiepileptic > DG00850  Tiagabine
Drug classes > Neuropsychiatric agent > DG03199  Antiepileptic agent
Target-based classification of drugs > Transporters > Solute carrier family > SLC6 > SLC6A1 (GAT1)

## Comment
ATC code: N03AG06
Chemical structure group: DG00850
Product (DG00850): D02097<US>

## Cross-references
CAS: 145821-59-6
PubChem: 7849158
LigandBox: D02097
